Akt1s1: innate immunity interactions
Curated in InnateDB. Organism: Mus musculus.

Akt1s1 interacts with Mtor (physical association). coimmunoprecipitation, bone marrow, PMID 19276681